MNXR123430: RXN1A0-6297.c

Reaction: 8 malonyl-CoA + 8 H(+) + a holo acp domain within a [polyketide synthase] = 8 CO2 + a 3,5,7,9,11,13,15-hepta-oxo-hexadecanoyl-[PKS-acp] + 8 CoA
Mass and charge balanced.
Compounds:
- malonyl-CoA (MNXM1106093; chebi:57384), C24H33N7O19P3S, charge -5, SMILES CC(C)(COP(=O)([O-])OP(=O)([O-])OC[C@H]1O[C@@H](N2C=NC3=C2N=CN=C3N)[C@H](O)[C@@H]1OP(=O)([O-])[O-])[C@@H](O)C(=O)NCCC(=O)NCCSC(=O)CC(=O)[O-]
- H(+) (MNXM1; mnx:PROTON), H, charge 1, SMILES [H+]
- a holo acp domain within a [polyketide synthase] (MNXM3339; metacycM:Polyketide-ACP-Proteins), C14H25N3O8PS*2, charge -1, SMILES [*]N[C@@H](COP(=O)([O-])OCC(C)(C)[C@@H](O)C(=O)NCCC(=O)NCCS)C([*])=O
- CO2 (MNXM13; chebi:16526), CO2, charge 0, SMILES O=C=O
- a 3,5,7,9,11,13,15-hepta-oxo-hexadecanoyl-[PKS-acp] (MNXM65334; metacycM:Hepta-oxo-hexadecanoyl-ACPs), C30H41N3O16PS*2, charge -1, SMILES [*]N[C@@H](COP(=O)([O-])OCC(C)(C)[C@@H](O)C(=O)NCCC(=O)NCCSC(=O)CC(=O)CC(=O)CC(=O)CC(=O)CC(=O)CC(=O)CC(C)=O)C([*])=O
- CoA (MNXM727276; chebi:57287), C21H32N7O16P3S, charge -4, SMILES CC(C)(COP(=O)([O-])OP(=O)([O-])OC[C@H]1O[C@@H](N2C=NC3=C2N=CN=C3N)[C@H](O)[C@@H]1OP(=O)([O-])[O-])[C@@H](O)C(=O)NCCC(=O)NCCS
EC numbers: 2.3.1; 2.3.1.-

The same reaction in each source database:
- MetaCyc RXN1A0-6297: 8 malonyl-CoA + a holo acp domain within a [polyketide synthase] + 8 H+ => a 3,5,7,9,11,13,15-hepta-oxo-hexadecanoyl-[PKS-acp] + 8 CO2 + 8 coenzyme A
- ModelSEED rxn26489 (RXN1A0-6297.c): 8 H+ + 8 Malonyl-CoA + Polyketide-ACP-Proteins = 8 CoA + 8 CO2 + Hepta-oxo-hexadecanoyl-ACPs
